Mitochondrial translation termination

Organism: Homo sapiens
Source: Reactome R-HSA-5419276; GO: mitochondrial translational termination (GO:0070126)

Translation is terminated for 11 of the 13 mitochondrially encoded proteins when MTRF1L (MTRF1a) recognizes a UAA or UAG termination codon in the mRNA at the A site of the ribosome (Soleimanpour-Lichaei et al. 2007, reviewed in Richter et al. 2010, Chrzanowska-Lightowlers et al. 2011. Christian and Spremulli 2012). Translation of the MT-CO1 and MT-ND6 proteins is terminated at an AGG codon and an AGA codon, respectively. These two noncanonical stop codons are recognized by MTRF1. GTP is hydrolyzed, and the aminoacyl bond between the translated polypeptide and the final tRNA at the P site is hydrolyzed by the 39S ribosomal subunit, releasing the translated polypeptide. MRRF (RRF) and GFM2:GTP (EF-G2mt:GTP) then act to release the remaining tRNA and mRNA from the ribosome and dissociate the 55S ribosome into 28S and 39S subunits.
References, PMID: 17803939, 21118119, 21873426, 22172991

Part of: Mitochondrial translation

Steps in order:

Step 1. MTRF1L (MTRF1a) or ICT1 binds stop codon in 55S ribosome:mRNA:peptidyl-tRNA
Equation: 55S ribosome:mRNA (UAA,UAG stop codon):peptidyl-tRNA at P-site [mitochondrial inner membrane] + MTRF1L, ICT1 [mitochondrial matrix] + GTP [mitochondrial matrix] => 55S ribosome:mRNA (UAA,UAG stop codon):peptidyl-tRNA:MTRF1L:GTP [mitochondrial inner membrane]
MTRF1L (mtRF1a) binds the stop codons UAA and UAG of the mRNA when they are in the A site of the ribosome (Soleimanpour-Lichaei 2007, Nozaki et al. 2008). (The UGA codon is recognized by the tryptophan tRNA in mitochondrial translation.) ICT1 can also bind standard stop codons in the A-site (inferred from pig mitochondrial ribosomes in Akabane et al. 2014).
Where:
  55S ribosome:mRNA (UAA,UAG stop codon):peptidyl-tRNA at P-site = complex of Polyadenylated mitochondrial mRNA (UAA,UAG stop codon), 55S ribosome, peptidyl-tRNA with elongated peptide
  Polyadenylated mitochondrial mRNA (UAA,UAG stop codon) = any of poly(A)-MT-ATP6 mRNA, poly(A)-MT-ATP8 mRNA, poly(A)-MT-CO2 mRNA, poly(A)-MT-CO3 mRNA, poly(A)-MT-CYB mRNA, poly(A)-MT-ND1 mRNA, poly(A)-MT-ND2 mRNA, poly(A)-MT-ND3 mRNA, poly(A)-MT-ND4 mRNA, poly(A)-MT-ND4L mRNA, poly(A)-MT-ND5 mRNA
  poly(A)-MT-ATP6 mRNA: with polyadenosine monophosphate [mitochondrial matrix] at 681
  poly(A)-MT-ATP8 mRNA: with polyadenosine monophosphate [mitochondrial matrix] at 207
  poly(A)-MT-CO2 mRNA: with polyadenosine monophosphate [mitochondrial matrix] at 684
  poly(A)-MT-CO3 mRNA: with polyadenosine monophosphate [mitochondrial matrix] at 784
  poly(A)-MT-CYB mRNA: with polyadenosine monophosphate [mitochondrial matrix] at 1141
  poly(A)-MT-ND1 mRNA: with polyadenosine monophosphate [mitochondrial matrix] at 956
  poly(A)-MT-ND2 mRNA: with polyadenosine monophosphate [mitochondrial matrix] at 1042
  poly(A)-MT-ND3 mRNA: with polyadenosine monophosphate [mitochondrial matrix] at 346
  poly(A)-MT-ND4 mRNA: with polyadenosine monophosphate [mitochondrial matrix] at 1378
  poly(A)-MT-ND4L mRNA: with polyadenosine monophosphate [mitochondrial matrix] at 297
  poly(A)-MT-ND5 mRNA: with polyadenosine monophosphate [mitochondrial matrix] at 1812
  55S ribosome = complex of 39S ribosomal subunit, 28S ribosomal subunit
  39S ribosomal subunit = complex of MRPL55, MRPL54, MRPL48, MRPL52, MRPL1, MRPL14, MRPL32(1-188), MT-TV (RNA), MRPL27, MRPL28, 2 OXA1L, MRPL49, MRPL57, MRPL53, MRPL44, MRPL12, MRPL24, MRPL2, MRPL34, MRPL11, MRPL17, MRPL18, Mitochondrial 16S rRNA (MT-RNR2), MRPL41, MRPL20, MRPL33, MRPL10, MRPL3, MRPL23, MRPL4, MRPL9, MRPL36, MRPL40, MRPL30, MRPL42, MRPL47, MRPL46, MRPL16, MRPL22, MRPL13, MRPL37, ICT1 (MRPL58), MRPL15, MRPL51, MRPL39, MRPL43, MRPL50, MRPL19, MRPL35, MRPL45, GADD45GIP1, MRPL38, MRPL21
  28S ribosomal subunit = complex of MRPS26, MRPS22, DAP3, CHCHD1, MRPS23, MRPS36 (KGD4), MRPS33, MRPS6, MRPS11, MRPS28, MRPS2, PTCD3, MRPS17, MRPS18A,B,C, MRPS35, MRPS15, MRPS5, MRPS31, MRPS34, MRPS16, ERAL1, MRPS30, MRPS12, Mitochondrial 12S rRNA (MT-RNR1), MRPS14, MRPS9, MRPS27, MRPS7, MRPS21, AURKAIP1, MRPS24, MRPS10, MRPS25
  MRPS18A,B,C = any of MRPS18A, MRPS18B, MRPS18C
  MTRF1L, ICT1 = any of MTRF1L, ICT1 (MRPL58)
  55S ribosome:mRNA (UAA,UAG stop codon):peptidyl-tRNA:MTRF1L:GTP = complex of Polyadenylated mitochondrial mRNA (UAA,UAG stop codon), 55S ribosome, MTRF1L, ICT1, peptidyl-tRNA with elongated peptide, GTP
References, PMID: 17803939, 25233460, 18429816
Follows, from another pathway: Translocation of peptidyl-tRNA from A-site to P-site (and translocation of 55S ribosome by 3 bases along mRNA) (in Mitochondrial translation elongation)
Next: step 2

Step 2. 55S ribosome:MTRF1L hydrolyzes peptidyl-tRNA bond and GTP is hydrolyzed
Equation: 55S ribosome:mRNA (UAA,UAG stop codon):peptidyl-tRNA:MTRF1L:GTP [mitochondrial inner membrane] => GDP [mitochondrial matrix] + Mitochondrial genome-encoded proteins terminated by UAA,UAG codons [mitochondrial inner membrane] + Pi [mitochondrial matrix] + MTRF1L, ICT1 [mitochondrial matrix] + 55S ribosome:mRNA (UAA,UAG stop codon):tRNA [mitochondrial inner membrane]
Binding of the MTRF1L (MTRF1a) termination factor triggers hydrolysis of the peptidyl-tRNA bond by the 39S subunit of the ribosome and release of the translated polypeptide (Soleimanpour-Lichaei et al. 2007, Nozaki et al. 2008, reviewed in Christian and Spremulli 2012). MTRF1L hydrolyzes GTP during the reaction. Stalled ribosomes are rescued by binding of an ICT1 protein in addition to the ICT1 subunit integrated in the 39S subunit (Richter et al. 2010, Akabane et al. 2014).
Where:
  Mitochondrial genome-encoded proteins terminated by UAA,UAG codons = any of MT-ATP6, MT-ATP8, MT-CO3 (COX3), MT-CYB (CYTB), MT-ND1, MT-ND2, MT-ND3, MT-ND4, MT-ND4L, MT-ND5, nascent MT-CO2 (COX2)
  55S ribosome:mRNA (UAA,UAG stop codon):tRNA = complex of Polyadenylated mitochondrial mRNA (UAA,UAG stop codon), tRNA, 55S ribosome
  tRNA = any of tRNA(Ala), tRNA(Arg), tRNA(Asn), tRNA(Asp), tRNA(Cys), tRNA(Gln), tRNA(Glu), tRNA(Gly), tRNA(His), tRNA(Ile), tRNA(Leu), tRNA(Lys), tRNA(Met), tRNA(Phe), tRNA(Pro), tRNA(Ser), tRNA(Thr), tRNA(Trp), tRNA(Tyr), tRNA(Val)
References, PMID: 17803939, 25233460, 20186120, 22172991, 18429816
Next: step 5

Step 3. MTRF1 and GTP bind 55S ribosome:MT-CO1,MT-ND6 mRNA:peptidyl-tRNA at P-site:tRNA at E-site
Equation: 55S ribosome:MT-CO1,MT-ND6 mRNA:peptidyl-tRNA at P-site:tRNA at E-site [mitochondrial inner membrane] + MTRF1 [mitochondrial matrix] + GTP [mitochondrial matrix] => 55S ribosome:MT-CO1,MT-ND6 mRNA:peptidyl-tRNA:tRNA:MTRF1:GTP [mitochondrial inner membrane]
The mitochondrial translation termination factor MTRF1 recognizes the noncanonical stop codons AGA, located in the MT-ND6 mRNA, and AGG, located in the MT-CO1 mRNA, when the codons are in the A-site of the mitochondrial 55S ribosome (Saurer et al. 2023). The codon recognition loop of MTRF1 enters the A site, distorts the mRNA, and displaces the first two bases of the codon toward the 28S ribosomal subunit (Saurer et al. 2023).
Where:
  55S ribosome:MT-CO1,MT-ND6 mRNA:peptidyl-tRNA at P-site:tRNA at E-site = complex of tRNA, poly(A)-MT-CO1 mRNA,poly(A)-MT-ND6 mRNA, 55S ribosome, peptidyl-tRNA with elongated peptide
  poly(A)-MT-CO1 mRNA,poly(A)-MT-ND6 mRNA = any of poly(A)-MT-CO1 mRNA, poly(A)-MT-ND6 mRNA
  poly(A)-MT-CO1 mRNA: with polyadenosine monophosphate [mitochondrial matrix] at 1542
  poly(A)-MT-ND6 mRNA: with polyadenosine monophosphate [mitochondrial matrix] at 525
  55S ribosome:MT-CO1,MT-ND6 mRNA:peptidyl-tRNA:tRNA:MTRF1:GTP = complex of poly(A)-MT-CO1 mRNA,poly(A)-MT-ND6 mRNA, tRNA, 55S ribosome, peptidyl-tRNA with elongated peptide, MTRF1, GTP
References, PMID: 37141370
Follows, from another pathway: Translocation of peptidyl-tRNA from A-site to P-site (and translocation of 55S ribosome by 3 bases along mRNA) (in Mitochondrial translation elongation)
Next: step 4

Step 4. 55S ribosome:MTRF1 hydrolyzes peptidyl-tRNA bond and GTP is hydrolyzed
Equation: 55S ribosome:MT-CO1,MT-ND6 mRNA:peptidyl-tRNA:tRNA:MTRF1:GTP [mitochondrial inner membrane] => GDP [mitochondrial matrix] + Pi [mitochondrial matrix] + MT-CO1,MT-ND6 [mitochondrial inner membrane] + MTRF1 [mitochondrial matrix] + 55S ribosome:MT-CO1,MT-ND6 mRNA:tRNA [mitochondrial inner membrane]
MTRF1 terminates translation at the noncanonical codons AGA, located in the MT-ND6 mRNA, and AGG, located in the MT-CO1 mRNA (Nadler et al. 2022, Krüger et al. 2023, Saurer et al. 2023, reviewed in Krüger et al. 2024). Binding of MTRF1 causes distortion of the mRNA and interaction of the first two bases of the termination codon, the rRNA of the 28S subunit, MTRF1, and adjacent bases of the mRNA (Saurer et al. 2023). Depletion of MTRF1 causes reduced translation of MT-CO1 (Nadler et al. 2022, Krüger et al. 2023, Saurer et al. 2023). MTRF1 contains the conserved GGQ motif that is found in the peptidyl hydrolase domain of other translation release factors, therefore MTRF1 may participate in cleaving the nascent polypeptide from the peptidyl-tRNA (reviewed in Krüger et al. 2024).
Where:
  MT-CO1,MT-ND6 = any of COX1, MT-ND6
  55S ribosome:MT-CO1,MT-ND6 mRNA:tRNA = complex of tRNA, poly(A)-MT-CO1 mRNA,poly(A)-MT-ND6 mRNA, 55S ribosome
References, PMID: 36596788, 37141370, 38779770, 36302763
Next: step 5

Step 5. MRRF binds 55S ribosome:mRNA:tRNA
Equation: MRRF [mitochondrial matrix] + 55S ribosome:mRNA:tRNA [mitochondrial inner membrane] => 55S ribosome:mRNA:tRNA:MRRF [mitochondrial inner membrane]
The mitochondrial ribosome releasing factor MRRF (RRF) binds the 55S ribosome at the A-site after translation has been terminated by MTRF1L (MTRF1a) at a stop codon and the translated polypeptide has been hydrolyzed from the last tRNA, which remains in the P-site (Rorbach et al. 2008).
Where:
  55S ribosome:mRNA:tRNA = complex of Polyadenylated mitochondrial mRNA, tRNA, 55S ribosome
  Polyadenylated mitochondrial mRNA = any of poly(A)-MT-ATP6 mRNA, poly(A)-MT-ATP8 mRNA, poly(A)-MT-CO1 mRNA, poly(A)-MT-CO2 mRNA, poly(A)-MT-CO3 mRNA, poly(A)-MT-CYB mRNA, poly(A)-MT-ND1 mRNA, poly(A)-MT-ND2 mRNA, poly(A)-MT-ND3 mRNA, poly(A)-MT-ND4 mRNA, poly(A)-MT-ND4L mRNA, poly(A)-MT-ND5 mRNA, poly(A)-MT-ND6 mRNA
  55S ribosome:mRNA:tRNA:MRRF = complex of Polyadenylated mitochondrial mRNA, tRNA, 55S ribosome, MRRF
References, PMID: 18782833
Next: step 6

Step 6. GFM2:GTP binds 55S ribosome:mRNA:tRNA:MRRF releasing mRNA and tRNA
Equation: 55S ribosome:mRNA:tRNA:MRRF [mitochondrial inner membrane] + GFM2:GTP [mitochondrial matrix] => Polyadenylated mitochondrial mRNA [mitochondrial matrix] + 55S ribosome:MRRF:GFM2:GTP [mitochondrial inner membrane] + tRNA [mitochondrial matrix]
GFM2:GTP (EF-G2mt:GTP) joins MRRF at the A site of the ribosome after translation has been terminated by MTRF1L (MTRF1a) at a stop codon.
Where:
  GFM2:GTP = complex of GFM2, GTP
  55S ribosome:MRRF:GFM2:GTP = complex of 55S ribosome, MRRF, GFM2:GTP
References, PMID: 19716793
Next: step 7

Step 7. Hydrolysis of GTP and dissociation of 28S and 39S subunits
Equation: 55S ribosome:MRRF:GFM2:GTP [mitochondrial inner membrane] => 39S ribosomal subunit [mitochondrial inner membrane] + 28S ribosomal subunit [mitochondrial inner membrane] + MRRF [mitochondrial matrix] + Pi [mitochondrial matrix] + GFM2:GDP [mitochondrial matrix]
Catalysed by: 55S ribosome:MRRF:GFM2:GTP [mitochondrial inner membrane], GTPase activity (active unit: GFM2) (EC 3.6.5.-)
When complexed with ribosomes GFM2 (EF-G2mt) hydrolyzes GTP and, together with MRRF, acts as a ribosome releasing factor by splitting 55S ribosomes into 28S and 39S subunits (Tsuboi et al. 2009). Though GTP is hydrolyzed during the reaction, hydrolysis is not necessary for splitting the 55S ribosome into 39S and 28S subunits, but is necessary for dissociation of GFM2 (as GFM2:GDP) and MRRF from the large ribosomal subunit after splitting (Tsuboi et al. 2009).
Where:
  GFM2:GDP = complex of GDP, GFM2
References, PMID: 19716793

Participating genes (118): ATP6, ATP8, AURKAIP1, CHCHD1, COX1, COX2, COX3, CYTB, DAP3, ERAL1, GADD45GIP1, GFM2, KGD4, MRPL1, MRPL10, MRPL11, MRPL12, MRPL13, MRPL14, MRPL15, MRPL16, MRPL17, MRPL18, MRPL19, MRPL2, MRPL20, MRPL21, MRPL22, MRPL23, MRPL24, MRPL27, MRPL28, MRPL3, MRPL30, MRPL32, MRPL33, MRPL34, MRPL35, MRPL36, MRPL37, MRPL38, MRPL39, MRPL4, MRPL40, MRPL41, MRPL42, MRPL43, MRPL44, MRPL45, MRPL46, MRPL47, MRPL48, MRPL49, MRPL50, MRPL51, MRPL52, MRPL53, MRPL54, MRPL55, MRPL57, MRPL58, MRPL9, MRPS10, MRPS11, MRPS12, MRPS14, MRPS15, MRPS16, MRPS17, MRPS18A, MRPS18B, MRPS18C, MRPS2, MRPS21, MRPS22, MRPS23, MRPS24, MRPS25, MRPS26, MRPS27, MRPS28, MRPS30, MRPS31, MRPS33, MRPS34, MRPS35, MRPS5, MRPS6, MRPS7, MRPS9, MRRF, MT-ATP6, MT-ATP8, MT-CO1, MT-CO2, MT-CO3, MT-CYB, MT-ND1, MT-ND2, MT-ND3, MT-ND4, MT-ND4L, MT-ND5, MT-ND6, MT-RNR1, MT-RNR2, MT-TV, MTRF1, MTRF1L, ND1, ND2, ND3, ND4, ND4L, ND5, ND6, OXA1L, PTCD3